enviPath rule 1-unsubstituted Phenanthrenoid > 1-Phenanthrol derivative: [H:16][c:1]1[c:15][c:14][c:13][c:12]2[c:11]1[c:9][c:10][c:7]1[c:6][c:3][c:4][c:5][c:8]21>>[H:16][#8]-[c:1]1[c:15][c:14][c:13][c:12]2[c:11]1[c:9][c:10][c:7]1[c:6][c:3][c:4][c:5][c:8]21

[H:16][c:1]1[c:15][c:14][c:13][c:12]2[c:11]1[c:9][c:10][c:7]1[c:6][c:3][c:4][c:5][c:8]21
[H:16][#8]-[c:1]1[c:15][c:14][c:13][c:12]2[c:11]1[c:9][c:10][c:7]1[c:6][c:3][c:4][c:5][c:8]21